Pathway figure: STING cg16983159 methylation: a key factor for glioblastoma immunosuppression
Paper: STING cg16983159 methylation: a key factor for glioblastoma immunosuppression. Lei Qiu, et al. Signal Transduct Target Ther. 2022;7:228. PMC9273597, F1
Candidate Homo sapiens genes, from OCR of the figure and alias matching: CGAS, IRF3, CXCL10

Caption: Schematic diagram demonstrating the epigenetic mechanism regulating glioblastoma tumor micro-environment. Left, in glioblastoma, cg16983159 of STING promoter is hypermethylated, silencing the cGAS–STING signaling pathway, suppressing the expression of Type I IFN and CXCL10, thus leading to the “cold” tumor micro-environment. Right, when treated with DNMTi decitabine, cg16983159 of STING promoter is demethylated, turning on STING expression and cGAS–STING signaling, sensitizing GBM cells to immunotherapies. The figure is created with BioRender.com
